Dual Anti-Inflammatory and Anti-Proliferative 3-Styrylchromone Derivative Synergistically Enhances the Anti-Cancer Effects of DNA-Damaging Agents on Colon Cancer Cells by Targeting HMGB1-RAGE-ERK1/2 Signaling
A Dual Anti-Inflammatory and Anti-Proliferative 3-Styrylchromone Derivative Synergistically Enhances the Anti-Cancer Effects of DNA-Damaging Agents on Colon Cancer Cells by Targeting HMGB1-RAGE-ERK1/2 Signaling. Sei-ichi Tanuma, et al. Int J Mol Sci. 2022 Apr;23(7):3426. PMC8998738, F8

Schematic model for the anti-inflammatory and anti-proliferative effects of C6 on tumor-supporting immune cells and cancer cells, respectively, through the HMGB1-RAGE- signaling pathway in the TME. The potential mechanisms of the suppressive effects of C6 on cytokine production in tumor-supporting cells and cell cycle/proliferation and apoptosis in cancer cells via HNGB1-RAGE-ERK1/2 signaling pathway are shown. Additionally, the anti-cancer combination effects of C6 and DNA-damaging agents are illustrated. The interaction of HMGB1 with RAGE up-regulates the RAGE downstream signaling pathways. Consequently, RAGE-regulated genetic programs of pro-inflammation and carcinogenesis start driven by the action of various transcription factors, such as NF-kB and AP-1. C6 potently suppresses HMGB1-RAGE-ERK1/2 signaling and potentiates the anti-cancer effects of DNA-damaging agents on cancer cells.

Text mining of the figure suggests these Homo sapiens genes: HMGB1, C6, CDK1, BAX, XIAP
